Organism: Homo sapiens
Source: CORUM
Cell line: human peripheral blood
Purification: coimmunoprecipitation
Reference: PMID 16273101

Subunits (2):
- HNRNPD (heterogeneous nuclear ribonucleoprotein D): Heterogeneous nuclear ribonucleoprotein D0
- PIN1 (peptidylprolyl cis/trans isomerase, NIMA-interacting 1): Peptidyl-prolyl cis-trans isomerase NIMA-interacting 1

Complex: HNRNPD (p37)-PIN1 complex
Immunoprecipitation of eosinophil cytoplasmic lysates demonstrated an interaction between Pin1 and all four AUF1 isoforms. The data indicate that Pin1 is a critical regulator of cytokine mRNA turnover, which in turn controls the survival of activated eosinophils in the lungs of asthmatics. In addition, because AUF1 controls the decay of many other ARE mRNAs, Pin1 may be important in cytokine production by other activated cells as well. Pin1 is a key mediator of GM-CSF production and activated in vivo after allergen challenge. AUF1 / HNRNPD contains 4 isoforms/splice variants (isoform1=p45=Dx9=355aa, isoform2=p42=Dx4=336aa, isoform3=p40=Dx7=306aa, isoform4=p37=287aa).
Synonyms: AUF1 (p37)-PIN1 complex
Functions: cytokine activity; cytoplasm; granulocyte macrophage colony-stimulating factor production
